trans-4-hydroxy-L-proline degradation
Source: HumanCyc, through Pathway Commons. Organism: Homo sapiens.
Pathway Commons derived these pairs by rule from the database's reactions. Any PMIDs belong to those reactions, and may not test the pair.

Network:
ALDH4A1 catalyses a step that precedes the step catalysed by GOT2 [PMID 454616, 500817, 754189, 1973834, 2088925, 3346220 and 15 more].
GOT2 catalyses a step that precedes the step catalysed by HOGA1 [PMID 14170323, 14193832, 21998747].
2-oxoglutarate(2-) is consumed under control of GOT2 [PMID 754189, 1973834, 3346220, 6930651, 7460273, 9537447 and 6 more].
trans-4-hydroxy-L-proline zwitterion is consumed under control of PRODH2 [PMID 18287100].
D-4-hydroxy-2-oxoglutarate(2-) is consumed under control of HOGA1 [PMID 21998747].
L-4-hydroxyglutamate semialdehyde zwitterion is consumed under control of ALDH4A1 [PMID 500817, 13681370, 22516612].
erythro-4-hydroxy-L-glutamate(1-) is consumed under control of GOT2 [PMID 12660328, 15849464, 21998747].
2-oxoglutarate(2-) is used to produce L-glutamate(1-) [PMID 429360, 454616, 754189, 1737786, 1931970, 1973834 and 49 more]; D-4-hydroxy-2-oxoglutarate(2-).
trans-4-hydroxy-L-proline zwitterion is used to produce (3R,5S)-1-pyrroline-3-hydroxy-5-carboxylate.
D-4-hydroxy-2-oxoglutarate(2-) is used to produce glyoxylate, pyruvate.
(3R,5S)-1-pyrroline-3-hydroxy-5-carboxylate is used to produce L-4-hydroxyglutamate semialdehyde zwitterion.
L-4-hydroxyglutamate semialdehyde zwitterion is used to produce erythro-4-hydroxy-L-glutamate(1-).
erythro-4-hydroxy-L-glutamate(1-) is used to produce L-glutamate(1-) [PMID 13948827, 15849464]; D-4-hydroxy-2-oxoglutarate(2-).
ALDH4A1 controls production of erythro-4-hydroxy-L-glutamate(1-) [PMID 500817, 12660328, 15849464].
GOT2 controls production of L-glutamate(1-) [PMID 754189, 1973834, 3346220, 6930651, 7460273, 9537447 and 6 more]; D-4-hydroxy-2-oxoglutarate(2-) [PMID 21998747].
HOGA1 controls production of glyoxylate, pyruvate [PMID 14193832, 21998747].
PRODH2 controls production of (3R,5S)-1-pyrroline-3-hydroxy-5-carboxylate [PMID 18287100].
2-oxoglutarate(2-) reacts with erythro-4-hydroxy-L-glutamate(1-) [PMID 13948827, 15849464].

Genes (4): ALDH4A1, GOT2, HOGA1, PRODH2
Small molecules (9): (3R,5S)-1-pyrroline-3-hydroxy-5-carboxylate; 2-oxoglutarate(2-); D-4-hydroxy-2-oxoglutarate(2-); L-4-hydroxyglutamate semialdehyde zwitterion; L-glutamate(1-); erythro-4-hydroxy-L-glutamate(1-); glyoxylate; pyruvate; trans-4-hydroxy-L-proline zwitterion